MetaCyc pathway class: Pentose Phosphate Pathways

ModelSEED biochemistry holds 12 reactions in this class.

Broader classes: Generation of Precursor Metabolite and Energy; Degradation/Utilization/Assimilation

Pathways whose reactions all fall in this class (5):
- pentose phosphate pathway (10 reactions)
- pentose phosphate pathway (non-oxidative branch) (6 reactions)
- pentose phosphate pathway (oxidative branch) I (4 reactions)
- pentose phosphate pathway (oxidative branch) II (2 reactions)
- pentose phosphate pathway (partial) (3 reactions)